Relations of Homo sapiens CNPPD1 in Comparative Toxicogenomics Database, through Pathway Commons

CNPPD1 is affected by Lactic Acid [PMID 30851411]; N(alpha)-methyl-L-tryptophan [PMID 31054353]; valproic acid [PMID 25979313, 29154799].